PGA1 (SGD:S000005102)
GO-CAM causal activity model. Organism: Saccharomyces cerevisiae S288C.

Annotated activities:
- PGA1 has mannosyltransferase activity [PMID 17615295]
- PGA1 acts in GPI anchor biosynthetic process [PMID 17615295]
Other statements:
- PGA1 (contributes to mannosyltransferase activity) [PMID 17615295]
- PGA1 (located in endoplasmic reticulum membrane) [PMID 17615295]
- PGA1 (located in nuclear envelope) [PMID 14690591]
- PGA1 (part of mannosyltransferase complex) [PMID 17615295]